The mechanism of SHP2 in IL-6-driven osteoclastogenesis
SHP2 inhibition by SHP099 attenuates IL-6–driven osteoclastogenesis in growth plate injury. Qin Zhang, et al. Front Immunol. 2025;16(NA). PMC12394037, F2

Schematic illustration of the mechanism of SHP2 in IL-6-driven osteoclastogenesis. Following injury, interleukin-6 (IL-6) binds to its receptor gp130, triggering the phosphorylation and activation of SHP2. This activation enhances the expression of TAK1 and the osteoclastogenic transcription factor NF-κB, leading to increased osteoclast differentiation and function. Treatment with SHP099, a specific inhibitor of SHP2, significantly reduces osteoclast numbers and downregulates key osteoclast markers, including cathepsin K (CTSK) and OSCAR, as well as pro-inflammatory cytokines such as IL-6, IL-1β, and TNF-α. This signaling pathway underscores the therapeutic potential of SHP2 inhibition in mitigating IL-6-driven osteoclastogenesis and abnormal bone remodeling following growth plate injuries
